MNXR108712: coproporphyrinogen-III:oxygen oxidoreductase (coproporphyrin-forming)

Reaction: coproporphyrin III + 3 H2O2 = 3 O2 + coproporphyrinogen III
Mass and charge balanced.
Compounds:
- coproporphyrin III (MNXM164684; chebi:131725), C36H34N4O8, charge -4, SMILES CC1=C2/C=C3\N=C(/C=C4\N/C(=C\C5=N/C(=C\C(=C1CCC(=O)[O-])N2)C(C)=C5CCC(=O)[O-])C(C)=C4CCC(=O)[O-])C(CCC(=O)[O-])=C3C
- H2O2 (MNXM732620; chebi:16240), H2O2, charge 0, SMILES [H]OO[H]
- O2 (MNXM735438; chebi:15379), O2, charge 0, SMILES O=O
- coproporphyrinogen III (MNXM735625; chebi:57309), C36H40N4O8, charge -4, SMILES CC1=C2CC3=C(C)C(CCC(=O)[O-])=C(CC4=C(CCC(=O)[O-])C(C)=C(CC5=C(CCC(=O)[O-])C(C)=C(CC(=C1CCC(=O)[O-])N2)N5)N4)N3
EC numbers: 1.3.3.15 (coproporphyrinogen III oxidase (coproporphyrin-forming)); 1.3.3.4 (protoporphyrinogen oxidase)

The same reaction in each source database:
- KEGG R04178 (coproporphyrinogen-III:oxygen oxidoreductase (coproporphyrin-forming)): Coproporphyrinogen III + 3 Oxygen <=> Coproporphyrin III + 3 Hydrogen peroxide
- MetaCyc RXN-17517: coproporphyrinogen III + 3 dioxygen => coproporphyrin III + 3 hydrogen peroxide
- Rhea 43436: coproporphyrinogen III + 3 O2 = coproporphyrin III + 3 H2O2
- SABIO-RK 13675: 3 O2 + Coproporphyrinogen III = 3 H2O2 + Coproporphyrin III
- ModelSEED rxn47796: 3 O2 + CoproporphyrinogenIII = 3 H2O2 + Coproporphyrin III
